Rap1gap (Rap1 GTPase-activating protein)
Mus musculus, PhosphoSitePlus regulatory sites

Protein type: GAP; GAP, Ras; Motility/polarity/chemotaxis
UniProt: A2ALS5-2

Modified sites with a known effect (1):
- S563 phosphorylation: PFGSRRSsAIGIENI | process: neural plasticity; signaling pathway regulation | note: A2aR-PKA-Rap1-MAPK signaling pathway | PMID 33301817
